Caption: Biosynthesis pathway to resveratrol with enzymes involved and factors eliciting or inducing resveratrol synthesis (the symbol indicates the induction of the corresponding enzymes by the mentioned elicitors or inducer). PAL, Phenylalanine ammonia lyase; C4H, Cinnamate-4-hydroxylase; 4CL, Coumaroyl-CoA ligase; TAL, Tyrosine ammonia-lyase; CHS, Chalcone synthase; STS, Stilbene synthase; UV, Ultra violet; US, Ultrasonication; LED, Light-emitting diode; O3, Ozone; MJ = Methyl jasmonate.
Paper: An Overview of Stress-Induced Resveratrol Synthesis in Grapes: Perspectives for Resveratrol-Enriched Grape Products. Md. Mohidul Hasan, et al. Molecules. 2017 Feb;22(2):294. PMC6155908, Figure 1
Pathway figure: Biosynthesis pathway to resveratrol with enzymes involved and factors eliciting or inducing resveratrol synthesis (the symbol indicates  the induction of the corresponding enzymes by the mentioned elicitors or inducer)
